Pathway figure: Proposed mechanism of action of JC-5411 via activation of Nrf2 pathway against arteriosclerosis
Paper: Nuclear Factor Erythroid 2 Related Factor 2 Activator JC-5411 Inhibits Atherosclerosis Through Suppression of Inflammation and Regulation of Lipid Metabolism. Xinhai Jiang, et al. Front Pharmacol. 2020;11:532568. PMC7797784, F6
Text mining of the figure suggests these Homo sapiens genes: KEAP1, GCLC, GCLM, LDLR, CPT1A, FAS, NLRP3, IL1B

Caption: The proposed mechanism of action of JC-5411 via activation of Nrf2 pathway against arteriosclerosis. Specifically, JC-5411 exerts anti-inflammatory effect by inhibiting the activation of NF-κB and NLRP3 inflammasome signaling, thus reducing the release of IL-1β, and its anti-inflammatory effect was dependent on activating Nrf2. In addition, JC-5411 improves lipid metabolism by increasing the expression level of cholesterol transfer genes (ABCA1 and LDLR), decreasing the fatty acid synthesis genes (SCD1 and FAS), and increasing inactivation form of the rate-limiting enzyme of de novo fatty acid synthesis (p-ACC) and fatty acid β-oxidation genes (CPT1A) in ApoE−/− mice. Moreover, JC-5411 has antioxidant capacity by activating Nrf2 pathway and thus increasing the expression of various antioxidant genes including HO-1, NQO1, GCLC and GCLM in both ApoE−/− mice and HUVECs. Taken together, JC-5411 as a Nrf2 activator protects against atherosclerosis through antiinflammation, regulating lipid metabolism and antioxidation.
